Reaction: nitrite + a quinone + H2O = a quinol + nitrate
Mass and charge balanced.
Compounds:
- nitrite (MNXM107; chebi:16301), NO2, charge -1, SMILES O=N[O-]
- a quinone (MNXM740099; chebi:132124), C6O2*4, charge 0, SMILES [*]C1=C([*])C(=O)C([*])=C([*])C1=O
- H2O (WATER; mnx:WATER), H2O, charge 0, SMILES [H]O[H]
- a quinol (MNXM56807; chebi:24646), C6H2O2*4, charge 0, SMILES [*]C1=C([*])C(O)=C([*])C([*])=C1O
- nitrate (MNXM732398; chebi:17632), NO3, charge -1, SMILES O=[N+]([O-])[O-]

The same reaction in each source database:
- Rhea: nitrate + a quinol = a quinone + nitrite + H2O

Names: nitrate reductase (quinone)
EC numbers: 1.7.5.1 (nitrate reductase (quinone))
Source identifiers: Rhea 56144
MetaNetX MNXR170648
